# toluene,NADH:oxygen oxidoreductase (4-hydroxylating)
KEGG reaction R05666

Equation:
Toluene + NADH + H+ + Oxygen <=> 4-Cresol + NAD+ + H2O

Compounds:
H2O (C00001, H2O)
NAD+ (C00003, C21H28N7O14P2)
NADH (C00004, C21H29N7O14P2)
Oxygen (C00007, O2)
H+ (C00080, H)
Toluene (C01455, C7H8)
4-Cresol (C01468, C7H8O)

Substrate-product pairs:
Toluene / 4-Cresol (RC00490)

Pathways:
Toluene degradation (map00623)
Metabolic pathways (map01100)
Microbial metabolism in diverse environments (map01120)
Degradation of aromatic compounds (map01220)

Enzymes:
toluene 4-monooxygenase (EC 1.14.13.236)

Orthologs:
toluene monooxygenase system protein A (tmoA, tbuA1, K15760)
toluene monooxygenase system protein B (tmoB, tbuU, K15761)
toluene monooxygenase system ferredoxin subunit (tmoC, tbuB, K15762)
toluene monooxygenase system protein D (tmoD, tbuV, K15763)
toluene monooxygenase system protein E (tmoE, tbuA2, K15764)
toluene monooxygenase electron transfer component (tmoF, tbuC, K15765)

Cross-references:
RHEA: 41383
